MNXR179822: R_sterol_NADPH_oxygen_oxidoreductase__14_methyl_cleaving_

Reaction: 2 4alpha-methyl-5alpha-ergosta-8,14,24(28)-trien-3beta-ol + 2 formate + 2 NADP(+) + 2 H2O = 2 obtusifoliol + 3 O2 + 2 NADPH
Not balanced or not checked.
Compounds:
- 4alpha-methyl-5alpha-ergosta-8,14,24(28)-trien-3beta-ol (MNXM2619; chebi:30109), C29H46O, charge 0, SMILES C=C(CC[C@@H](C)[C@H]1CC=C2C3=C(CC[C@@]21C)[C@@]1(C)CC[C@H](O)[C@@H](C)[C@@H]1CC3)C(C)C
- formate (MNXM39; chebi:15740), CHO2, charge -1, SMILES [H]C(=O)[O-]
- NADP(+) (MNXM5; chebi:58349), C21H25N7O17P3, charge -3, SMILES NC(=O)C1=CC=C[N+]([C@@H]2O[C@H](COP(=O)([O-])OP(=O)([O-])OC[C@H]3O[C@@H](N4C=NC5=C4N=CN=C5N)[C@H](OP(=O)([O-])[O-])[C@@H]3O)[C@@H](O)[C@H]2O)=C1
- H2O (WATER; mnx:WATER), H2O, charge 0, SMILES [H]O[H]
- obtusifoliol (MNXM732526; chebi:17791), C30H50O, charge 0, SMILES C=C(CC[C@@H](C)[C@H]1CC[C@@]2(C)C3=C(CC[C@]12C)[C@@]1(C)CC[C@H](O)[C@@H](C)[C@@H]1CC3)C(C)C
- O2 (MNXM735438; chebi:15379), O2, charge 0, SMILES O=O
- NADPH (MNXM738702; chebi:57783), C21H26N7O17P3, charge -4, SMILES NC(=O)C1=CN([C@@H]2O[C@H](COP(=O)([O-])OP(=O)([O-])OC[C@H]3O[C@@H](N4C=NC5=C4N=CN=C5N)[C@H](OP(=O)([O-])[O-])[C@@H]3O)[C@@H](O)[C@H]2O)C=CC1

The same reaction in each source database:
- ModelSEED rxn31478 (R_sterol_NADPH_oxygen_oxidoreductase__14_methyl_cleaving_; R_R05731_c; R_sterol_NADPH_oxygen_oxidoreductase_14_methyl_cleaving_): 2 NADPH + 3 O2 + 2 Obtusifoliol = 2 H2O + 2 NADP + 2 Formate + 4 H+ + 2 delta8,14 -Sterol
